Relations of Homo sapiens TSPAN16 in Comparative Toxicogenomics Database, through Pathway Commons
This database curates links between chemicals and genes. Its gene-to-gene pairs are inferred by rule, often only because both genes are linked to the same chemical, so the cited papers may not show a direct effect.

TSPAN16 has its state changed by CXCL8 [PMID 25435355, 28238931]; HSPA1A [PMID 25435355, 31730894].
TSPAN16 is affected by Arsenic [PMID 25304211]; CGP 52608 [PMID 28238834]; benzo[a]pyrene [PMID 17879257, 25435355, 27901495, 30157460]; cadmium atom [PMID 24376830].
TSPAN16 is in a complex with RORA.